Kazn (MGI:MGI:1918779)
Organism: Mus musculus
Type: Gene Ontology causal activity model

Other statements:
- Kazn (located in cornified envelope) [PMID 15337775]
- Kazn (located in desmosome) [PMID 15337775]